1-hexadecanoyl-2-(9Z-hexadecenoyl)--sn-glycerol-3-phosphate (cpd32134) in ModelSEED biochemistry

formula C35H65O8P, charge -2, mass 644.867; SMILES CCCCCC/C=C\CCCCCCCC(=O)O[C@H](COC(=O)CCCCCCCCCCCCCCC)COP(=O)([O-])[O-]; InChIKey SCNLPRDASXIFJK-BSAOHMCWSA-L

Synonyms: (2R)-2-[(9Z)-hexadec-9-enoyloxy]-3-(palmitoyloxy)propyl phosphate; (2R)-3-(hexadecanoyloxy)-2-[(9Z)-hexadec-9-enoyloxy]propyl phosphate; 1-hexadecanoyl-2-(9Z-hexadecenoyl)-sn-glycero-3-phosphate(2-); 1-hexadecanoyl-2-[(9Z)-hexadec-9-enoyl]-sn-glycero-3-phosphate; 1-palmitoyl-2-palmitoleoyl phosphatidate; 1-palmitoyl-2-palmitoleoyl-sn-glycerol 3-phosphate; 16:0-16:1-PA; PA(16:0/16:1(9Z))

MetaCyc CPD-18350; ChEBI 73998

Formed in:
- 1-Palmitoylglycerol 3-phosphate + Palmitoleoyl-ACPs <=> ACP + 1-hexadecanoyl-2-(9Z-hexadecenoyl)--sn-glycerol-3-phosphate (rxn44479)
- 1-Palmitoylglycerol 3-phosphate + 16:1-delta9-CoA <=> CoA + 1-hexadecanoyl-2-(9Z-hexadecenoyl)--sn-glycerol-3-phosphate (rxn48130)